Equation: 3-O-[Rib-ol-P-Rib-ol-P-3-beta-D-GalNAc-(1->3)-beta-D-GlcNAc-(1->4)-(O-6-P-alpha-D-Man)]-Thr-[protein] + UDP-alpha-D-xylose = 3-O-[beta-D-Xyl-(1->4)-Rib-ol-P-Rib-ol-P-3-beta-D-GalNAc-(1->3)-beta-D-GlcNAc-(1->4)-(O-6-P-alpha-D-Man)]-Thr-[protein] + UDP + H(+)
Left side:
- 3-O-[Rib-ol-P-Rib-ol-P-3-beta-D-GalNAc-(1->3)-beta-D-GlcNAc-(1->4)-(O-6-P-alpha-D-Man)]-Thr-[protein]: GENERIC:15021; reactive part 3-O-[(D-ribitylphospho)2-3-N-acetyl-beta-D-galactosaminyl-(1->3)-N-acetyl-beta-D-glucosaminyl-(1->4)-O-6-phospho-alpha-D-mannosyl]-L-threonine residue (CHEBI:142403)
- UDP-alpha-D-xylose [UDP-α-D-xylose(2−)]: CHEBI:57632; formula C14H20N2O16P2, charge -2; SMILES O=c1ccn([C@@H]2O[C@H](COP(=O)([O-])OP(=O)([O-])O[C@H]3OC[C@@H](O)[C@H](O)[C@H]3O)[C@@H](O)[C@H]2O)c(=O)[nH]1
Right side:
- 3-O-[beta-D-Xyl-(1->4)-Rib-ol-P-Rib-ol-P-3-beta-D-GalNAc-(1->3)-beta-D-GlcNAc-(1->4)-(O-6-P-alpha-D-Man)]-Thr-[protein]: GENERIC:15023; reactive part 3-O-[beta-D-xylosyl-(1->4)-(D-ribitylphospho)2-3-N-acetyl-beta-D-galactosaminyl-(1->3)-N-acetyl-beta-D-glucosaminyl-(1->4)-O-6-phospho-alpha-D-mannosyl]-L-threonine residue (CHEBI:142405)
- UDP [UDP(3−)]: CHEBI:58223; formula C9H11N2O12P2, charge -3; SMILES O=c1ccn([C@@H]2O[C@H](COP(=O)([O-])OP(=O)([O-])[O-])[C@@H](O)[C@H]2O)c(=O)[nH]1
- H(+) [hydron]: CHEBI:15378; formula H, charge 1; SMILES [H+]
Reaction SMILES (left to right): *N[C@H](C(*)=O)[C@@H](C)O[C@H]1O[C@H](COP(=O)([O-])[O-])[C@@H](O[C@@H]2O[C@H](CO)[C@@H](O)[C@H](O[C@@H]3O[C@H](CO)[C@H](O)[C@H](OP(=O)([O-])OC[C@@H](O)[C@@H](O)[C@@H](O)COP(=O)([O-])OC[C@@H](O)[C@@H](O)[C@@H](O)CO)[C@H]3NC(C)=O)[C@H]2NC(C)=O)[C@H](O)[C@@H]1O.O=C1C=CN([C@@H]2O[C@H](COP(=O)([O-])OP(=O)([O-])O[C@H]3OC[C@@H](O)[C@H](O)[C@H]3O)[C@@H](O)[C@H]2O)C(=O)N1>>*N[C@H](C(*)=O)[C@@H](C)O[C@H]1O[C@H](COP(=O)([O-])[O-])[C@@H](O[C@@H]2O[C@H](CO)[C@@H](O)[C@H](O[C@@H]3O[C@H](CO)[C@H](O)[C@H](OP(=O)([O-])OC[C@@H](O)[C@@H](O)[C@@H](O)COP(=O)([O-])OC[C@@H](O[C@@H]4OC[C@@H](O)[C@H](O)[C@H]4O)[C@@H](O)[C@@H](O)CO)[C@H]3NC(C)=O)[C@H]2NC(C)=O)[C@H](O)[C@@H]1O.O=C1C=CN([C@@H]2O[C@H](COP(=O)([O-])OP(=O)([O-])[O-])[C@@H](O)[C@H]2O)C(=O)N1.[H+]
Status: approved, chemically balanced.

Enzymes curated in Swiss-Prot (3 proteins, 3 organisms):
- Homo sapiens (Human): RXYLT1 (Q9Y2B1; physiological direction left-to-right; experimental; PMID:27130732, PMID:27733679, PMID:29477842)
- Danio rerio (Zebrafish) (Brachydanio rerio): rxylt1 (Q08CD5; physiological direction left-to-right; by similarity)
- Mus musculus (Mouse): Rxylt1 (Q8VDX6; physiological direction left-to-right; by similarity)

Literature: PMID:27733679

Enzyme classification: EC 2.4.2.61, alpha-dystroglycan beta1,4-xylosyltransferase
Cross-references: MetaCyc RXN-19402; KEGG R12244
Rhea entry RHEA:57880.
